Targeted metabolomics method for extra- and intracellular metabolite quantification covering the complete monolignol and lignan synthesis pathway
A targeted metabolomics method for extra- and intracellular metabolite quantification covering the complete monolignol and lignan synthesis pathway. Andrea Steinmann, et al. Metab Eng Commun. 2022 Dec;15:e00205. PMC9474286, F1

Synthesis pathway of monolignol and lignan metabolites from phenylalanine/tyrosine to pluviatolide. Pathway sections highlighted in color were studied in vivo. The yellow section is included in E. coli strains type I, which produce coniferyl alcohol from tyrosine. E. coli strains type II express the genes necessary for the pathway section highlighted in blue, resulting in the production of secoisolariciresinol from coniferyl alcohol. PAL: phenylalanine ammonia-lyase; TAL: tyrosine ammonia-lyase; C4H: cinnamate 4-hydroxylase; 4HPA3H: 4-hydroxyphenylacetate 3-monooxygenase; COMT: caffeic acid O-methyltransferase; CCoAOMT: caffeoyl-CoA O-methyltransferase; 4CL: 4-coumarate:CoA ligase; CCR: cinnamoyl-CoA reductase; CAD: cinnamyl-alcohol dehydrogenase; –[H]: one-electron oxidation, for instance, catalyzed by laccase from Corynebacterium glutamicum (CgL1) or copper efflux oxidase (CueO); PLR: pinoresinol-lariciresinol reductase; SDH: secoisolariciresinol dehydrogenase; CYP: P450 monooxygenase. (For interpretation of the references to color in this figure legend, the reader is referred to the Web version of this article.)
